Kcnj15
Organism: Mus musculus
Protein name: ATP-sensitive inward rectifier potassium channel 15

Ligands in cell-cell communication lists:
Il16 (Pro-interleukin-16): listed by Baccin 2020, Cain 2020, CellTalkDB, LIANA mouse consensus, NicheNet v1, OmniPath ligrecextra, Skelly 2018; predicted; Interleukin; secreted ligand; curators' verdict: not expressed; PMID 10479680, 16189514